Rhodamine 123
Canis lupus familiaris, Comparative Toxicogenomics Database, MeSH D020112

Interactions in context:
- ABCB1 protein results in increased export of Rhodamine 123 (PMID 28093773)
